SDR9C7
Organism: Homo sapiens
Identifier: Q8NEX9
Protein name: Short-chain dehydrogenase/reductase family 9C member 7

Regulation collected from pathway and interaction resources:
1. AR (Androgen receptor) regulates transcription of SDR9C7 [HTRIdb; PMID 20610535]

Intercellular roles and location: intracellular, transmembrane